Ketone Body Metabolism (SMP0002383, PW002484)

Organism: Saccharomyces cerevisiae
Category: Metabolite Pathway / Metabolic

Description:
The ketone body metabolism is a simple pathway that shows a reversible reaction from acetoacetyl-Coa to acetyl-CoA. Both are combined to form S-3-hydroxy-3-methylglutaryl-CoA. The latter compound can then be incorporated into the steroid biosynthesis pathway.

Steps:
1. Transport: Acetone [Cytoplasm] => Acetone [Extracellular Space]
2. 2 Acetyl-CoA <=> Acetoacetyl-CoA + Coenzyme A; catalysed by Acetyl-CoA acetyltransferase, mitochondrial (POT1); EC 2.3.1.9; in Mitochondrion
3. Acetoacetyl-CoA + Water + Acetyl-CoA => Coenzyme A + 3-Hydroxy-3-methylglutaryl-CoA; catalysed by Hydroxymethylglutaryl-CoA synthase (ERG13); EC 2.3.3.10; in Mitochondrion

Linked pathways:
Glycolysis (SMP0000040) via Acetyl-CoA; Fatty Acid Metabolism (SMP0000051) via Acetoacetyl-CoA; Pyruvate Metabolism (SMP0000060) via Acetoacetyl-CoA; Steroid Biosynthesis (SMP0000023) via 3-Hydroxy-3-methylglutaryl-CoA

Proteins:
3-ketoacyl-CoA thiolase, peroxisomal (POT1, P27796); Hydroxymethylglutaryl-CoA synthase (ERG13, P54839)

Metabolites:
3-Hydroxy-3-methylglutaryl-CoA; Acetoacetyl-CoA; Acetone; Acetyl-CoA; Coenzyme A; Water

References:
PMID 13449080, PMID 9169872, PMID 24374639, PMID 14562106